# RNF168 mutation
KEGG variant 165918v1, Homo sapiens
Type: Loss of function
Gene: RNF168  E3 ubiquitin-protein ligase RNF168

[Variations]
* mutations; OmimVar: 612688

[Networks]
* Double-strand break repair (nt06506)

[Diseases]
* RIDDLE syndrome (H00962)

[References]
* Devgan SS et al. Homozygous deficiency of ubiquitin-ligase ring-finger protein RNF168 mimics the radiosensitivity syndrome of ataxia-telangiectasia. Cell Death Differ 18:1500-6 (2011) PMID:21394101
